# Tingenone
KEGG compound C08638

[Properties]
- Formula: C28H36O3
- Exact mass: 420.2664
- Mol weight: 420.58

[Classification]
- Phytochemical compounds > Terpenoids > Triterpenoids (C30) > Dammarenes

[Cross-references]
- CAS: 50802-21-6
- PubChem: 10831
- ChEBI: 9602
- KNApSAcK: C00003759
- NIKKAJI: J10.251B
